VLD1 (SGD:S000001453)
Organism: Saccharomyces cerevisiae S288C
Type: Gene Ontology causal activity model

Annotated activities:
- VLD1 has no recorded biological process [no data found: GO_REF:0000015]
Other statements:
- VLD1 (active in fungal-type vacuole membrane) [direct assay: PMID 29355480]
- VLD1 (located in endoplasmic reticulum) [high throughput direct assay: PMID 26928762]
- VLD1 (located in fungal-type vacuole membrane) [match to sequence model: PMID 29355480]
- VLD1 (located in fungal-type vacuole) [high throughput direct assay: PMID 14562095]
- VLD1 (part of Dsc E3 ubiquitin ligase complex) [direct assay: PMID 29355480]